Pathway figure: Proposed signaling pathway:
Paper: EphA2 signaling within integrin adhesions regulates fibrillar adhesion elongation and fibronectin deposition. Alexandra C Finney, et al. Matrix Biol. ;103-104:1-21. PMC8599653, F8
Text mining of the figure suggests these Homo sapiens genes: EPHA2, PTK2, ARHGAP35, SIT1, CNTNAP1, RHOA, MLC1, KRT5

Caption: Schematic summary of the proposed mechanism of EphA2-regulated fibronectin deposition. 1) EphA2 within the focal adhesion undergoes ligand-independent phosphorylation on Y772 by focal adhesion kinase (FAK). EphA2 expression limits FAK activity, suggesting a novel reciprocal relationship between FAK and EphA2 signaling in the focal adhesion. 2) Elevated EphA2 signaling and reduced FAK signaling are associated with reduced phosphorylation and activation of p190RhoGAP. 3) Elevated RhoA activity due to inactive p190RhoGAP mediates myosin light chain phosphorylation and cellular contractility. 4) RhoA-driven contractility supports the recruitment of α5β1 integrins into tensin-rich fibrillar adhesions that drive 5) fibronectin deposition.
